Organism: Arabidopsis thaliana

Ligands in cell-cell communication lists:
1. PAP3 (Purple acid phosphatase 3): listed by PlantPhoneDB; from IntAct

Receptor: AT1G12460